SBML model, repository matthiaskoenig/sbmlutils: Top level model

Diauxic Growth Model
Description
Dynamic Flux Balance Analysis of Diauxic Growth in Escherichia coli
The key variables in the mathematical model of the metabolic network are the glucose concentration (Glcxt), the acetate concentration (Ac), the biomass concentration (X), and the oxygen concentration (O2) in the gas phase.
This file has been produced by Matthias Koenig.
Copyright © 2017 Matthias Koenig
Redistribution and use of any part of this model, with or without modification, are permitted provided that the following conditions are met:
Redistributions of this SBML file must retain the above copyright notice, this list of conditions and the following disclaimer.
Redistributions in a different form must reproduce the above copyright notice, this list of conditions and the following disclaimer in the documentation and/or other materials provided with the distribution.

Compartments: bioreactor (size 1)

Species
- glucose: symbol Glcxt; initial 10.8
- acetate: symbol Ac; initial 0.4
- oxygen: symbol O2; initial 0.21
- biomass: symbol X; initial 0.001
- S_dummy: initial 0

Reactions
1. vGlcxt dummy: (nothing) => S_dummy
2. vO2 dummy: (nothing) => S_dummy
3. vAc dummy: (nothing) => S_dummy
4. vX dummy: (nothing) => S_dummy

Rules and equations
- vGlcxt = dummy_vGlcxt
- vAc = dummy_vAc
- vO2 = dummy_vO2
- vX = dummy_vX

Parameters
dt (fba timestep) = 0.1 3600*second; ub_vGlcxt (ub vGlcxt) = 10 10^-3 mole 3600*second^-1 gram^-1